Vdac3: innate immunity interactions
Curated in InnateDB. Organism: Mus musculus.

Cd40 interacts with Vdac3 (physical association). anti bait coimmunoprecipitation, T cell, spleen, PMID 22685601